Pathway: mycinamicin biosynthesis
Organism: Micromonospora griseorubida

Class: Antibiotic biosynthesis

Member: Mycinamicin VIII C21 methyl hydroxylase, gene mycCI, UniProt Q83WF5, EC 1.14.-.-
  Cofactors: heme
  Function: Involved in the biosynthesis of mycinamicin, a 16-membered macrolide antibiotic. Catalyzes hydroxylation at the C21 methyl group of mycinamicin VIII, the earliest macrolide form in the postpolyketide synthase tailoring pathway, leading to mycinamicin VII. Uses ferredoxin MycCII in electron transfer for catalysis.
  Evidence for the pathway: experimental (PMID:22547618, PMID:18804032)
Member: Ferredoxin MycCII, gene mycCII, UniProt Q83WF4
  Cofactors: [3Fe-4S] cluster
  Function: Specific electron transport protein capable of effectively supporting cytochrome P450 MycCI activity in the biosynthesis of mycinamicin, a 16-membered macrolide antibiotic.
  Evidence for the pathway: curator inference (PMID:18804032)
Member: Mycinamicin VI 2''-O-methyltransferase, gene mycE, UniProt Q83WF2, EC 2.1.1.238
  mycinamicin VI + S-adenosyl-L-methionine = mycinamicin III + S-adenosyl-L-homocysteine + H(+) [RHEA:31643] PMID:19415708, PMID:21884704
  Cofactors: Mg(2+)
  Evidence for the pathway: experimental (PMID:19415708)
Member: Mycinamicin III 3''-O-methyltransferase, gene mycF, UniProt Q49492, EC 2.1.1.237
  mycinamicin III + S-adenosyl-L-methionine = mycinamicin IV + S-adenosyl-L-homocysteine + H(+) [RHEA:31639] PMID:19415708
  Cofactors: Mg(2+)
  Evidence for the pathway: experimental (PMID:19415708)
Member: Mycinamicin IV hydroxylase/epoxidase, gene mycG, UniProt Q59523, EC 1.14.-.-
  Cofactors: heme
  Function: Involved in the biosynthesis of mycinamicin, a 16-membered macrolide antibiotic. Catalyzes consecutive hydroxylation (at C14) and epoxidation (at C12-C13) reactions with mycinamicin IV as initial substrate, leading to mycinamicin II. These reactions require prior dimethylation of 6-deoxyallose to mycinose for effective conversion by the dual function MycG enzyme.
  Evidence for the pathway: experimental (PMID:22547618, PMID:18804032)
